Lig4 (ligase IV, DNA, ATP-dependent)
Mus musculus, PhosphoSitePlus regulatory sites

Protein type: EC 6.5.1.1; Ligase
UniProt: Q8BTF7

Modified sites with a known effect (1):
- S650 phosphorylation: HLKAPNLsNVNKVSN | function: protein stabilization | PMID 15194694
